MNXR153642: Alpha-(1,3)-fucosyltransferase

Reaction: GDP + V3Fuc,III3Fuc-nLc6Cer = GDP-L-fucose + beta-D-Gal-(1->4)-[alpha-L-Fuc-(1->3)]-beta-D-GlcNAc-(1->3)-beta-D-Gal-(1->4)-beta-D-GlcNAc-(1->3)-beta-D-Gal-(1->4)-beta-D-Glc-(1<->1')-Cer
Not balanced or not checked.
EC numbers: 2.4.1.-

The same reaction in each source database:
- BiGG FUT97g_cho (Alpha-(1,3)-fucosyltransferase): GDP C10H12N5O11P2 + H+ + V3Fuc,III3Fuc-nLc6Cer = GDP-L-fucose + V3Fuc-nLc6Cer
